15-Deoxy-d-12,14-PGJ2
Organism: Homo sapiens

Receptors in cell-cell communication lists:
PPARG (Peroxisome proliferator-activated receptor gamma): listed by MEBOCOST, MetaLinksDB; metabolite nuclear receptor; metabolite activation; metabolite binding; score 989; metabolite inhibition; PMID 20615454
TRPA1 (Transient receptor potential cation channel subfamily A member 1): listed by MetaLinksDB; metabolite inhibition; score 968; metabolite activation